FMN biosynthesis in Methanosphaera stadtmanae (strain ATCC 43021 / DSM 3091 / JCM 11832 / MCB-3)

Class: Cofactor biosynthesis

Sub-pathway: FMN from riboflavin (CTP route)
Step 1 of 1: Riboflavin kinase, gene ribK (Msp_0177), UniProt Q2NHN9, EC 2.7.1.161
  riboflavin + CTP = CDP + FMN + H(+) [RHEA:25021]
  Cofactors: Mg(2+)
  Evidence for the pathway: by sequence model
